# Clcf1+Crlf1
Organism: Mus musculus

Receptors in cell-cell communication lists:
- Cntfr+Il6st: listed by LIANA mouse consensus